MNXR156737: Exchange of CystyrAsn

Reaction: Cystyl-Tyrosyl-Asparagine [side 1] = Cystyl-Tyrosyl-Asparagine [side 2]
Mass and charge balanced. Transport between compartments.

The same reaction in each source database:
- BiGG EX_cystyrasn_e (Exchange of CystyrAsn): Cystyl-Tyrosyl-Asparagine [model boundary] = Cystyl-Tyrosyl-Asparagine [extracellular]
